Possible Homo sapiens genes, matched automatically to the figure's text: CD36, STAT6, IL4R, ARG1, IL4, MSC, RAMP3, CALCRL, VIP, NMU, GPR34, SLC6A7, MTOR, IL33, IL1RAP, ST2, AREG, HIF1A, NPM1, BAS, CD28, STAT3, FOXP3, GPR171

Caption: Metabolic regulation of macrophages during gut inflammatory diseasesMacrophage polarization is critically modulated by distinct metabolic pathways: glycolysis promotes the pro-inflammatory M1 phenotype, whereas oxidative phosphorylation (OXPHOS) and fatty acid oxidation (FAO) support the anti-inflammatory M2 phenotype. Under hypoxic conditions induced by local inflammation, hypoxia-inducible factor 1-alpha (HIF-1α) expression is upregulated, enhancing glucose uptake through glucose transporters (e. g., GLUT1) and glycolysis via key enzymes such as hexokinase (HK). Hypoxia also leads to succinate accumulation, which inhibits prolyl hydroxylase (PHD) activity, thereby stabilizing HIF-1α and reinforcing M1 polarization. During bacterial infection, lipopolysaccharide (LPS) -induced IFNβ signaling suppresses the tricarboxylic acid (TCA) cycle, resulting in acetyl-CoA accumulation. This promotes histone acetylation at proinflammatory cytokine gene loci (e. g., Il1b, Il6), augmenting their expression. In contrast, IL-4/STAT6 signaling during parasitic infection upregulates FAO-related genes (e. g., CD36, CPT1), driving M2 polarization and anti-parasitic responses. PPARγ-mediated fatty acid signaling further enhances M2 polarization while suppressing M1 programs. Arginine metabolism delineates a classical metabolic dichotomy: inducible nitric oxide synthase (iNOS)-mediated metabolism promotes proinflammatory responses, while Arg1 activity supports anti-inflammatory phenotypes. Reduced tryptophan levels in inflammatory environments, coupled with IFNγ-induced indoleamine 2,3-dioxygenase (IDO) overexpression, enhance kynurenine (KYN) production, facilitating M1 polarization
Paper: Dysregulated immunometabolism in gut inflammation. Mengqi Zheng, et al. Acta Biochim Biophys Sin (Shanghai). 2026 Jan 25;58(1). PMC12862621, F0
Pathway figure: Dysregulated immunometabolism in gut inflammation
